iECSP_1301: Valine, Leucine, and Isoleucine Metabolism
Organism: Escherichia coli O157:H7 str. TW14359
16 reactions and 15 genes.

1. Dihydroxy-acid dehydratase (2,3-dihydroxy-3-methylbutanoate), EC 4.2.1.9
   (R)-2,3-Dihydroxy-3-methylbutanoate → 3-Methyl-2-oxobutanoate + H2O  (cytosol)
   Genes: ilvD [ECSP_4820]

2. 2-isopropylmalate synthase, EC 2.3.3.13
   3-Methyl-2-oxobutanoate + Acetyl-CoA + H2O → 3-Carboxy-3-hydroxy-4-methylpentanoate + CoA + H+  (cytosol)
   Genes: leuA [ECSP_0078]

3. 2-isopropylmalate hydratase, EC 4.2.1.33
   2-Isopropylmaleate + H2O ⇌ 3-Carboxy-3-hydroxy-4-methylpentanoate  (cytosol)
   Genes: leuD [ECSP_0075] and leuC [ECSP_0076]

4. Valine transaminase, EC 2.6.1.42, 2.6.1.6
   2-Oxoglutarate + L-Valine ⇌ 3-Methyl-2-oxobutanoate + L-Glutamate  (cytosol)
   Genes: ilvE [ECSP_4819]

5. Valine-pyruvate aminotransferase, EC 2.6.1.66
   3-Methyl-2-oxobutanoate + L-Alanine ⇌ Pyruvate + L-Valine  (cytosol)
   Genes: avtA [ECSP_4568]

6. 2-aceto-2-hydroxybutanoate synthase, EC 2.2.1.6
   2-Oxobutanoate + H+ + Pyruvate → (S)-2-Aceto-2-hydroxybutanoate + CO2  (cytosol)
   Genes: (ilvN [ECSP_4721] and ilvB [ECSP_4722]) or (ilvI [ECSP_0081] and ilvH [ECSP_0082])

7. Ketol-acid reductoisomerase (2-Acetolactate), EC 1.1.1.86
   (S)-2-Aceto-2-hydroxybutanoate + H+ + NADPH ⇌ (R)-2,3-Dihydroxy-3-methylpentanoate + NADP+  (cytosol)
   Genes: ilvC [ECSP_4823]

8. Dihydroxy-acid dehydratase (2,3-dihydroxy-3-methylpentanoate), EC 4.2.1.9
   (R)-2,3-Dihydroxy-3-methylpentanoate → (S)-3-Methyl-2-oxopentanoate + H2O  (cytosol)
   Genes: ilvD [ECSP_4820]

9. Isoleucine transaminase, EC 2.6.1.42
   2-Oxoglutarate + L-Isoleucine ⇌ (S)-3-Methyl-2-oxopentanoate + L-Glutamate  (cytosol)
   Genes: ilvE [ECSP_4819]

10. Leucine transaminase (irreversible), EC 2.6.1.42, 2.6.1.6, 2.6.1.67
   4-Methyl-2-oxopentanoate + L-Glutamate → 2-Oxoglutarate + L-Leucine  (cytosol)
   Genes: ilvE [ECSP_4819] or tyrB [ECSP_5150]

11. Acetolactate synthase, EC 2.2.1.6
   H+ + 2 Pyruvate → (S)-2-Acetolactate + CO2  (cytosol)
   Genes: (ilvN [ECSP_4721] and ilvB [ECSP_4722]) or (ilvI [ECSP_0081] and ilvH [ECSP_0082])

12. Ketol-acid reductoisomerase (2,3-dihydroxy-3-methylbutanoate), EC 1.1.1.86, 1.1.1.383
   (R)-2,3-Dihydroxy-3-methylbutanoate + NADP+ ⇌ (S)-2-Acetolactate + H+ + NADPH  (cytosol)
   Genes: ilvC [ECSP_4823]

13. 3-isopropylmalate dehydrogenase, EC 1.1.1.85
   3-Carboxy-2-hydroxy-4-methylpentanoate + NAD+ → 3-Carboxy-4-methyl-2-oxopentanoate + H+ + NADH  (cytosol)
   Genes: leuB [ECSP_0077]

14. 2-Oxo-4-methyl-3-carboxypentanoate decarboxylation, EC 1.1.1.85
   3-Carboxy-4-methyl-2-oxopentanoate + H+ → 4-Methyl-2-oxopentanoate + CO2  (cytosol)
   Genes: none (spontaneous)

15. 3-isopropylmalate dehydratase, EC 4.2.1.33
   3-Carboxy-2-hydroxy-4-methylpentanoate ⇌ 2-Isopropylmaleate + H2O  (cytosol)
   Genes: leuD [ECSP_0075] and leuC [ECSP_0076]

16. L-threonine deaminase, EC 4.3.1.19
   L-Threonine → 2-Oxobutanoate + Ammonium  (cytosol)
   Genes: tdcB [ECSP_4089] or ilvA [ECSP_4821]